Transcription factor: NKX6-3 (NK6 homeobox 3)
Species: Homo sapiens
Database: OmniPath curated transcription factor targets

Targets, with the resources that list them (1):
- GKN1 (gastrokine 1): CollecTRI, SIGNOR; PMID 26314965
